Reaction: L-glutamate 5-semialdehyde (MNXM1093051) + NAD(+) (MNXM8) + H2O (WATER) = NADH (MNXM10) + 2 H(+) (MNXM1) + L-glutamate (MNXM741173)
Mass and charge balanced.

The same reaction in each source database:
- BiGG: L-Glutamate + 2 H+ + Nicotinamide adenine dinucleotide - reduced = L-Glutamate 5-semialdehyde + H2O H2O + Nicotinamide adenine dinucleotide
- KEGG: L-Glutamate 5-semialdehyde + NAD+ + H2O <=> L-Glutamate + NADH + H+
- MetaCyc: L-glutamate 5-semialdehyde + H2O + NAD+ => L-glutamate + NADH + 2 H+
- Rhea: L-glutamate 5-semialdehyde + NAD(+) + H2O = L-glutamate + NADH + 2 H(+)
- SABIO-RK: NAD+ + H2O + L-Glutamate 5-semialdehyde = NADH + H+ + L-Glutamate
- ModelSEED: H2O + NAD + L-Glutamate5-semialdehyde = NADH + L-Glutamate + 2 H+
- VMH: Water + Nicotinamide adenine dinucleotide + L-Glutamate 5-semialdehyde => 2 h + Nicotinamide adenine dinucleotide - reduced + L-glutamate

Names: L-Glutamate 5-semialdehyde:NAD+ oxidoreductase Arginine and proline metabolism; L-glutamate gamma-semialdehyde:NAD+ oxidoreductase; L-Glutamate 5-semialdehyde:NAD+ oxidoreductase; R00245; rxn564_p; rxn564_m; succinate-semialdehyde dehydrogenase (NAD(+)); aldehyde dehydrogenase [NAD(P)(+)]; L-glutamate gamma-semialdehyde dehydrogenase
EC numbers: 1.2.1.24 (succinate-semialdehyde dehydrogenase (NAD(+))); 1.2.1.5 (aldehyde dehydrogenase [NAD(P)(+)]); 1.2.1.88 (L-glutamate gamma-semialdehyde dehydrogenase); 1.5.1.12 (Transferred entry: 1.2.1.88)
Source identifiers: BiGG PUTA3, BiGG r0074, KEGG R00245, MetaCyc RXN-14116, Rhea 30235, SABIO-RK 756, ModelSEED rxn00183, ModelSEED rxn33819, ModelSEED rxn33820, VMH PUTA3, VMH r0074
MetaNetX MNXR103352
